A glycan

[Properties]
- Mass: 1566.4 (Cer)
- Composition: (Gal)4 (Glc)1 (GlcNAc)3 (LFuc)1 (Cer)1

[Reactions]
- GDP-L-fucose + nLc8Cer <=> GDP + G00084 (R06039, EC 2.4.1.152, 2.4.1.65)
- GDP-L-fucose + G00084 <=> GDP + G00085 (R06222, EC 2.4.1.152, 2.4.1.65)

[Pathways]
- Glycosphingolipid biosynthesis - lacto and neolacto series (map00601)

[Classification]
- Lipids > SP  Sphingolipids > SP05 Neutral glycosphingolipids > SP0505 Galbeta1-4GlcNAcbeta1-3Galbeta1-4Glc- (Neolacto series)

The glycan described above: (Gal)4 (Glc)1 (GlcNAc)3 (LFuc)1 (Cer)1
KEGG glycan G00084

[Cross-references]
- CCSD
- GlyTouCan: G00851XQ
- LIPIDMAPS: LMSP0505BD00
- JCGGDB: JCGG-STR024690
- LipidBank: GSG1275
- GlycoEpitope: EP0011 EP0042 EP0212

[References]
- Macher BA et al. A novel carbohydrate, differentiation antigen on fucogangliosides of human myeloid cells recognized by monoclonal antibody VIM-2. J Biol Chem 263:10186-91 (1988) PMID:3164721
